Disease: CATSHL syndrome
KEGG disease H00997
Category: Developmental disorder; Nervous system disease

CATSHL syndrome is characterised by camptodactyly, tall stature, scoliosis, and hearing loss. The syndrome is caused by a missense mutation in the FGFR3 gene. FGFR3 is a negative regulator of bone growth, and its mutations are well known to cause a variety of short-limbed bone dysplasias and craniosynostosis syndromes. The finding of CATSHL syndrome indicates that abnormal FGFR3 signaling can cause human anomalies by promoting as well as inhibiting endochondral bone growth.

[Genes]
  FGFR3 (fibroblast growth factor receptor 3)

[Pathways]
  MAPK signaling pathway
  Regulation of actin cytoskeleton

[Classification]
  Human diseases > Other congenital disorders > Congenital disorders of development
  Human diseases in ICD-10 classification > 17. Congenital malformations, deformations and chromosomal abnormalities (Q00-Q99) > Q80-Q89  Other congenital malformations > Q87  Other specified congenital malformation syndromes affecting multiple systems

[Comment]
  Mutations in FGFR3 cause different disorders.
  FGFR3-related short limb skeletal dysplasias [DS:H00505]
  Muenke craniosynostosis [DS:H00458]
  Lacrimo-auriculo-dento-digital syndrome [DS:H00642]

[Cross-references]
  ICD-10:
  MeSH:
  OMIM:

[References]
  Toydemir RM et al. A novel mutation in FGFR3 causes camptodactyly, tall stature, and hearing loss (CATSHL) syndrome. Am J Hum Genet 79:935-41 (2006) doi:10.1086/508433
